MNXR205732: reaction in the MetaNetX namespace

Reaction: tetradecanoyl-CoA + Glycylpeptide = N-Tetradecanoylglycylpeptide + CoA
Not balanced or not checked.

The same reaction in each source database:
- VMH HMR_9512: Coenzyme A + N-Tetradecanoylglycylpeptide => Tetradecanoyl-CoA (n-C14:0CoA) + Glycylpeptide
